MNXR143052: Exchange reaction for pectin-deoxycholic acid complex

Reaction: Pectin-deoxycholic acid complex (MNXM165064) [side 1] = Pectin-deoxycholic acid complex (MNXM165064) [side 2]
Mass and charge balanced. Transport between compartments.

The same reaction in each source database:
- BiGG EX_pectindchac_e (Exchange reaction for pectin-deoxycholic acid complex): Pectin-deoxycholic acid complex [model boundary] = Pectin-deoxycholic acid complex [extracellular]
